Acyl chain remodelling of PC

Organism: Homo sapiens
Source: Reactome R-HSA-1482788; GO: phosphatidylcholine acyl-chain remodeling (GO:0036151)

Part of: Glycerophospholipid biosynthesis

In the acyl chain remodelling pathway (Lands cycle), phosphatidylcholine (PC) is hydrolysed by phopholipases and subsequently reacylated by acyltransferases. These cycles modify the fatty acid composition of glycerophospholipids to generate diverse molecules asymmetrically distributed in the cell membrane (Ghomashchi et al. 2010, Singer et al. 2002, Cao et al. 2008, Zhao et al. 2008).
Evidence (PubMed): 12359733, 20705608, 18195019, 18458083

Steps, following the curated links (steps without a link are placed after those that make their inputs), forming a cycle whose starting point here is arbitrary:

(1) 1-acyl LPC is acylated to PC by LPCAT
At the endoplasmic reticulum (ER) membrane, lysophospholipid acyltransferases acylate 1-acyl lysophosphatidylcholine (LPC) to form phosphatidylcholine (PC). The lysophospholipid acyltransferases involved are: lysophosphatidylcholine acyltransferase 1 (LPCAT1) (Nakanishi et al. 2006, Chen et al. 2006); lysophosphatidylcholine acyltransferase 2 (LPCAT2) (Shindou et al. 2006); lysophospholipid acyltransferase 5 (LPCAT3) (Hishikawa et al. 2008, Zhao et al. 2008, Gijon et al. 2008, Jain et al. 2009, Kazachkov et al. 2008); lysophospholipid acyltransferase LPCAT4 (LPCAT4) aka LPEAT2 (Cao et al. 2008, Ye et al. 2005); or lysophospholipid acyltransferase 2 (MBOAT2) aka LPCAT4 (Hishikawa et al. 2008, Gijon et al. 2008).
Equation: 1-acyl LPC [endoplasmic reticulum membrane] + acyl-CoA [cytosol] → PC [endoplasmic reticulum membrane] + CoA-SH [cytosol]
Enzyme or catalyst: LPCAT [endoplasmic reticulum membrane], 1-acylglycerol-3-phosphate O-acyltransferase activity (EC 2.3.1.51)
Where:
  1-acyl LPC = 1-O-acyl-sn-glycero-3-phosphocholine(1+)
  PC = 1,2-diacyl-sn-glycero-3-phosphocholine
  CoA-SH = coenzyme A(4-)
  LPCAT = any of LPCAT1, LPCAT2, LPCAT3, LPCAT4, MBOAT2
Evidence (PubMed): 16864775, 18772128, 18195019, 16704971, 18458083, 16243729, 17182612
Next: step 6, step 2, step 5, step 4
Leads on, in another pathway, to: PC is hydrolyzed to PA and choline by PLD1/2 (in Synthesis of PA); STARD10 binds LPCAT1 and PC (in Synthesis of PC); PC is transphosphatidylated to PG by PLD1-4/6 (in Synthesis of PG); PC is converted to PS by PTDSS1 (in Synthesis of PS)

(2) PC is hydrolysed to 2-acyl LPC by PLA2[7]
At the endoplasmic reticulum (ER) membrane, phosphatidylcholine (PC) is hydrolysed, and has one of its acyl chains cleaved off, by cytosolic phospholipase A2 alpha/beta/delta/epsilon/zeta (PLA2G4A/B/D/E/F) (Ghomashchi et al. 2010). This produces 2-acyl lysophosphatidylcholine (LPC). Cytosolic phospholipase A2 enzymes show not only PLA2 hydrolysing activity to form the 1-acyl lysophospholipid but also have a degree of PLA1 activity, producing a 2-acyl lysophospholipid.
Equation: PC [endoplasmic reticulum membrane] + H2O [cytosol] → 2-acyl LPC [endoplasmic reticulum membrane] + LCFA(-) [endoplasmic reticulum membrane]
Enzyme or catalyst: PLA2(7) [cytosol], glycerophospholipid phospholipase A1 activity (EC 3.1.1.32)
Where:
  2-acyl LPC = 2-acyl-sn-glycero-3-phosphocholine(1+)
  LCFA(-) = long-chain fatty acid anion
  PLA2(7) = any of PLA2G4A:Ca2+, PLA2G4B, PLA2G4D, PLA2G4E, PLA2G4F
  PLA2G4A:Ca2+ = complex of 2 Ca2+, PLA2G4A
Evidence (PubMed): 20705608
Follows, from another pathway: CDP-Cho and DAG are converted to PC by CEPT1 at the ER membrane (in Synthesis of PC); PC is exchanged with PI by PITPNB (in PI and PC transport between ER and Golgi membranes)
Next: step 3
Leads on, in another pathway, to: 2-acyl LPC is hydrolyzed to GPCho by PLA2[8] (in Hydrolysis of LPC); 2-acyl LPC is hydrolyzed to GPCho by PLA2G4C (in Hydrolysis of LPC)

(3) 2-acyl LPC is acylated to PC by LPCAT
At the endoplasmic reticulum (ER) membrane, lysophospholipid acyltransferases acylate 2-acyl lysophosphatidylcholine (LPC) to form phosphatidylcholine (PC). The lysophospholipid acyltransferases involved are: lysophosphatidylcholine acyltransferase 1 (LPCAT1) (Nakanishi et al. 2006, Chen et al. 2006); lysophosphatidylcholine acyltransferase 2 (LPCAT2) (Shindou et al. 2006); lysophospholipid acyltransferase 5 (LPCAT3) (Hishikawa et al. 2008, Zhao et al. 2008, Gijon et al. 2008, Jain et al. 2009, Kazachkov et al. 2008); lysophospholipid acyltransferase LPCAT4 (LPCAT4) aka LPEAT2 (Cao et al. 2008, Ye et al. 2005); or lysophospholipid acyltransferase 2 (MBOAT2) aka LPCAT4 (Hishikawa et al. 2008, Gijon et al. 2008).
Equation: 2-acyl LPC [endoplasmic reticulum membrane] + acyl-CoA [cytosol] → PC [endoplasmic reticulum membrane] + CoA-SH [cytosol]
Enzyme or catalyst: LPCAT [endoplasmic reticulum membrane], 2-acylglycerol-3-phosphate O-acyltransferase activity (EC 2.3.1.52)
Evidence (PubMed): 16864775, 18772128, 18195019, 16704971, 18458083, 16243729, 17182612
Next: step 6, step 2, step 5, step 4
Leads on, in another pathway, to: PC is hydrolyzed to PA and choline by PLD1/2 (in Synthesis of PA); STARD10 binds LPCAT1 and PC (in Synthesis of PC); PC is transphosphatidylated to PG by PLD1-4/6 (in Synthesis of PG); PC is converted to PS by PTDSS1 (in Synthesis of PS)

(4) PC is hydrolyzed to 1-acyl LPC by PLA2[5]
At the endoplasmic reticulum (ER) membrane, phosphatidylcholine (PC) is hydrolyzed and has one of its acyl chains cleaved off by a phospholipase A2 to form 1-acyl lysophosphatidylcholine (LPC). The phospholipases are either cytosolic phospholipase A2 alpha/beta/delta/zeta (PLA2G4A/B/D/F) (Ghomashchi et al. 2010, Clarke et al. 1991, Sharp et al. 1994, Song et al. 1999, Chiba et al. 2004), 85 kDa calcium-independent phospholipase A2 (PLA2G6) (Larsson et al. 1998, Ma et al. 1999, Larsson Forsell et al. 1999), group XVI phospholipase A2 (PLA2G16) (Duncan et al. 2008), or Phospholipase B-like 1 (PLBD1) (Xu et al. 2009). PLBD1 acts as a phospholipase A2 but in addition has the propensity to hydrolyze the lysophospholipid formed in its initial reaction.
Equation: PC [endoplasmic reticulum membrane] + H2O [cytosol] → LCFA(-) [endoplasmic reticulum membrane] + 1-acyl LPC [endoplasmic reticulum membrane]
Enzyme or catalyst: PLA2(5) [cytosol], A2-type glycerophospholipase activity (EC 3.1.1.4)
Where:
  PLA2(5) = any of PLA2G4A:Ca2+, PLA2G4B, PLA2G4D, PLA2G4F, PLA2G6, PLA2G16 (PLAAT3), PLBD1
Evidence (PubMed): 9705332, 9417066, 10092647, 1904318, 19501189, 10358058, 20705608, 10336645, 8083230, 15944408, 19019078, 14709560, 18614531, 10085124
Follows, from another pathway: CDP-Cho and DAG are converted to PC by CEPT1 at the ER membrane (in Synthesis of PC); PC is exchanged with PI by PITPNB (in PI and PC transport between ER and Golgi membranes)
Next: step 1
Leads on, in another pathway, to: 1-acyl LPC is hydrolyzed to GPCho by PLA2G4C (in Hydrolysis of LPC); 1-acyl LPC is hydrolyzed to GPCho by PLA2[8] (in Hydrolysis of LPC)

(5) PC is hydrolyzed to 2-acyl LPC by PLA2G4C
At the endoplasmic reticulum (ER) membrane, phosphatidylcholine (PC) is hydrolyzed, and has one of its acyl chains cleaved off, by membrane-associated phospholipase A2 gamma 4C, PLA2G4C (Yamashita et al. 2005, Ghomashchi et al. 2010, Yamashita et al. 2009), to form 2-acyl lysophosphatidylcholine (LPC). Cytosolic phospholipase A2 enzymes show not only PLA2 hydrolysing activity to form the 1-acyl lysophospholipid but also have a degree of PLA1 activity, producing a 2-acyl lysophospholipid.
Equation: PC [endoplasmic reticulum membrane] + H2O [cytosol] → 2-acyl LPC [endoplasmic reticulum membrane] + LCFA(-) [endoplasmic reticulum membrane]
Enzyme or catalyst: PLA2G4C [endoplasmic reticulum membrane], glycerophospholipid phospholipase A1 activity (EC 3.1.1.32)
Evidence (PubMed): 20705608, 15944408, 19501189
Follows, from another pathway: CDP-Cho and DAG are converted to PC by CEPT1 at the ER membrane (in Synthesis of PC); PC is exchanged with PI by PITPNB (in PI and PC transport between ER and Golgi membranes)
Next: step 3
Leads on, in another pathway, to: 2-acyl LPC is hydrolyzed to GPCho by PLA2[8] (in Hydrolysis of LPC); 2-acyl LPC is hydrolyzed to GPCho by PLA2G4C (in Hydrolysis of LPC)

(6) PC is hydrolyzed to 1-acyl LPC by PLA2[6]
At the endoplasmic reticulum (ER) membrane, phosphatidylcholine (PC) is hydrolyzed, and has one of its acyl chains cleaved off, by a membrane-associated phospholipase A2 to form 1-acyl lysophosphatidylcholine (LPC). The phospholipases are either phospholipase A2 group II alpha (PLA2G2A) (Seihamer et al. 1989, Singer et al. 2002), cytosolic phospholipase A2 group IV gamma (PLA2G4C) (Yamashita et al. 2005, Pickard et al. 1999, Ghomashchi et al. 2010, Yamashita et al. 2009), or calcium-independent phospholipase A2-gamma (PNPLA8) (Murakami et al. 2005, Underwood et al. 1998).
Equation: PC [endoplasmic reticulum membrane] + H2O [cytosol] → LCFA(-) [endoplasmic reticulum membrane] + 1-acyl LPC [endoplasmic reticulum membrane]
Enzyme or catalyst: PLA2(6) [endoplasmic reticulum membrane], A2-type glycerophospholipase activity (EC 3.1.1.4)
Where:
  PLA2(6) = any of PLA2G4C, PNPLA8, PLA2G2A:Ca2+
  PLA2G2A:Ca2+ = complex of PLA2G2A, Ca2+
Evidence (PubMed): 15695510, 2925608, 12359733, 9705332, 20705608, 15944408, 19501189, 10085124
Follows, from another pathway: CDP-Cho and DAG are converted to PC by CEPT1 at the ER membrane (in Synthesis of PC); PC is exchanged with PI by PITPNB (in PI and PC transport between ER and Golgi membranes)
Next: step 1
Leads on, in another pathway, to: 1-acyl LPC is hydrolyzed to GPCho by PLA2G4C (in Hydrolysis of LPC); 1-acyl LPC is hydrolyzed to GPCho by PLA2[8] (in Hydrolysis of LPC)

(7) PC is hydrolyzed to 1-acyl LPC by PLB1
At the plasma membrane, phosphatidylcholine (PC) is hydrolyzed, removing one of its acyl groups, to 1-acyl lysophosphatidylcholine (LPC) by membrane-associated phospholipase B1 (PLB1) (Maury et al. 2002, Gassama-Diagne et al. 1992).
Equation: H2O [extracellular region] + PC [plasma membrane] → 1-acyl LPC [plasma membrane] + LCFA(-) [plasma membrane]
Enzyme or catalyst: PLB1 [plasma membrane], A2-type glycerophospholipase activity (EC 3.1.1.4)
Evidence (PubMed): 1618844, 12150957

(8) PC is hydrolyzed to 1-acyl LPC by PLA2[16]
At the plasma membrane, phosphatidylcholine (PC) is hydrolyzed, removing one of its acyl groups, to 1-acyl lysophosphatidylcholine (LPC) by secretory phospholipase A2 proteins (Singer et al. 2002, Ishizaki et al. 1999). These include: Group IB (PLA2G1B) (Grataroli et al. 1982); Group IIA (PLA2G2A) (Seilhamer et al. 1989); Group IID (PLA2G2D) (Ishizaki et al. 1999); Group IIE (PLA2G2E) (Suzuki et al. 2000); Group IIF (PLA2G2F) (Valentin et al. 2000); Group III (PLA2G3) (Murakami et al. 2003, Murakami et al. 2005); Calcium-dependent Group V (PLA2G5) (Chen et al. 1994); Group X (PLA2G10) (Cupillard et al. 1997, Pan et al. 2002); and Group XIIA (PLA2G12A) (Gelb et al. 2000, Murakami et al. 2003).
Equation: H2O [extracellular region] + PC [plasma membrane] → 1-acyl LPC [plasma membrane] + LCFA(-) [plasma membrane]
Enzyme or catalyst: PLA2(16) [extracellular region], A2-type glycerophospholipase activity (EC 3.1.1.4)
Inhibitors (-): PLA2R1(21-?) [extracellular region]
Where:
  PLA2(16) = any of PLA2G1B:Ca2+, PLA2G2A:Ca2+, PLA2G2D:Ca2+, PLA2G2E:Ca2+, PLA2G2F:Ca2+, PLA2G3:Ca2+, PLA2G5:Ca2+, PLA2G10:Ca2+, PLA2G12A:Ca2+
  PLA2G1B:Ca2+ = complex of Ca2+, PLA2G1B
  PLA2G2D:Ca2+ = complex of Ca2+, PLA2G2D
  PLA2G2E:Ca2+ = complex of Ca2+, PLA2G2E
  PLA2G2F:Ca2+ = complex of Ca2+, PLA2G2F
  PLA2G3:Ca2+ = complex of Ca2+, PLA2G3
  PLA2G5:Ca2+ = complex of Ca2+, PLA2G5
  PLA2G10:Ca2+ = complex of Ca2+, PLA2G10
  PLA2G12A:Ca2+ = complex of Ca2+, PLA2G12A
Evidence (PubMed): 9188469, 12359733, 15863501, 7060561, 10455175, 2925608, 11112443, 12522102, 11830583, 8300559, 11031251, 10681567, 12161451

(9) THEM86B hydrolyses PMCHO, PMETAM
Plasmalogens (1-alk-1'-enyl- 2-acyl-sn-glycero-3-phosphoethanolamine or 1-alk-1'-enyl-2-acyl-sn-glycero-3-phosphocholine) are abundant (4-32% of total membrane phospholipids) membrane glycerophospholipids found throughout bacterial, invertebrate and vertebrate animal kingdoms. They differ from other membrane glycerophospholipids by having an alk-1'-enyl ether-linked chain at the glycerol sn-1 carbon. Plasmalogens are critical for normal cell function and development and their levels are altered in disease states; decreased in peroxisomal disorders, Alzheimer disease and Down syndrome, and elevated in tumours. Plasmalogens can be hydrolysed into lysoplasmalogens (1-alk-1'-enyl-2-hydroxy-sn-glycero-3-phosphoethanolamine or 1-alk-1'-enyl-2-hydroxy-sn-glycero-3-phosphocholine). Lysoplasmalogens are bioactive metabolites which have membrane-perturbing and cell lysis effects. Their levels are normally maintained at very low levels in cells, with lysoplasmalogens formed by plasmalogen hydrolysis converted back to plasmalogen in a transacylation reaction (a remodelling pathway). Alternatively, lysoplasmalogen may be degraded enzymatically by several hydrolytic enzymes that includes lysoplasmalogenase (THEM86B). THEM86B catalyses the hydrolysis of the vinyl ether bond of lysoplasmenylcholine (PMCHO) and lysoplasmenylethanolamine (PMETAM) to form a fatty aldehyde and glycerophosphocholine (GPCHO) and glycerophosphoethanolamine (GPETAM) respectively. THEM86B is localised to the ER membrane of liver and small intestinal mucosal cells where it is highly active and is probably an important enzyme there, maintaining the balance between plasmalogen and lysoplasmalogen, thereby preserving membrane stability and function (Wu et al. 2011, Honsho et al. 2015).
Equation: H2O [cytosol] + PMCHO, PMETAM [endoplasmic reticulum membrane] → fatty aldehyde [cytosol] + GPCHO, GPETAM [endoplasmic reticulum membrane]
Enzyme or catalyst: TMEM86B [endoplasmic reticulum membrane], ether hydrolase activity (EC 3.3.2)
Where:
  PMCHO, PMETAM = any of PMCHO, PMETAM
  PMCHO = 1-O-(alk-1-enyl)-2-O-acyl-sn-glycero-3-phosphocholine
  PMETAM = 1-(alk-1-enyl)-2-acyl-sn-glycero-3-phosphoethanolamine
  GPCHO, GPETAM = any of GPCHO, GPETAM
  GPCHO = glycerophosphocholine
  GPETAM = glycerophosphoethanolamine
Evidence (PubMed): 21515882, 26463208

Members (27): LPCAT1, LPCAT2, LPCAT3, LPCAT4, MBOAT2, PLA2G10, PLA2G12A, PLA2G1B, PLA2G2A, PLA2G2D, PLA2G2E, PLA2G2F, PLA2G3, PLA2G4A, PLA2G4B, PLA2G4C, PLA2G4D, PLA2G4E, PLA2G4F, PLA2G5, PLA2G6, PLA2R1, PLAAT3, PLB1, PLBD1, PNPLA8, TMEM86B